Ortholog: (+)-6a-hydroxymaackiain 3-O-methyltransferase
KEGG ortholog K21513
Symbol: HMM
EC: 2.1.1.270

Reactions catalysed:
  (+)-6a-Hydroxymaackiain + S-Adenosyl-L-methionine <=> Pisatin + S-Adenosyl-L-homocysteine (R07750)

Pathways:
  Isoflavonoid biosynthesis (map00943)
  Biosynthesis of secondary metabolites (map01110)

Functional classification:
  Enzymes > 2. Transferases > 2.1  Transferring one-carbon groups > 2.1.1  Methyltransferases > 2.1.1.270  (+)-6a-hydroxymaackiain 3-O-methyltransferase

References:
  Wu Q et al. Isolation of the cDNAs encoding (+)6a-hydroxymaackiain 3-O-methyltransferase, the terminal step for the synthesis of the phytoalexin pisatin in Pisum sativum. Plant Mol Biol 35:551-60 (1997) PMID:9349277
